A KEGG ortholog group

Functional classification:
  KEGG Orthology (KO) > Not Included in Pathway or Brite > Poorly characterized > Function unknown

This ortholog is uncharacterized protein.
KEGG ortholog K06890

Genes in model organisms:
  Escherichia coli K-12 MG1655: ybhL, ybhM
  Bacillus subtilis subsp. subtilis 168: yetJ
  Synechocystis sp. PCC 6803: sll1150

Cross-references:
  COG: COG0670
